paics (ZFIN:ZDB-GENE-030131-9762)
Organism: Danio rerio
Type: Gene Ontology causal activity model

Annotated activities:
- paics acts causally upstream of or within chordate embryonic development [mutant phenotype: PMID 19570845]
- paics acts causally upstream of or within pigmentation [mutant phenotype: PMID 19570845]
- paics acts causally upstream of or within camera-type eye development [mutant phenotype: PMID 19570845]
- paics acts causally upstream of or within retina development in camera-type eye [mutant phenotype: PMID 15716491]